EC 2.3.1.155: acetyl-CoA C-myristoyltransferase (BRENDA)
Reaction: myristoyl-CoA + acetyl-CoA = CoA + 3-oxopalmitoyl-CoA
Class: Transferases > Acyltransferases > Transferring groups other than aminoacyl groups
Synonyms: 3-oxopalmitoyl-CoA hydrolase, 3-oxopalmitoyl-CoA-CoA acetyltransferase, peroxisomal 3-ketoacyl-CoA thiolase
KEGG pathways: Benzoate degradation; Biosynthesis of secondary metabolites; Butanoate metabolism; Fatty acid degradation; Fatty acid elongation; Glyoxylate and dicarboxylate metabolism; Lysine degradation; Microbial metabolism in diverse environments; Pyruvate metabolism; Terpenoid backbone biosynthesis; Tryptophan metabolism; Valine, leucine and isoleucine degradation
MetaCyc pathways: (8E,10E)-dodeca-8,10-dienol biosynthesis; (R)- and (S)-3-hydroxybutanoate biosynthesis (engineered); 2-deoxy-D-ribose degradation II; 2-methylpropene degradation; 3-hydroxypropanoate/4-hydroxybutanate cycle; L-glutamate degradation V (via hydroxyglutarate); L-lysine fermentation to acetate and butanoate; Spodoptera littoralis pheromone biosynthesis; acetoacetate degradation (to acetyl CoA); acetyl-CoA fermentation to butanoate; crotonate fermentation (to acetate and cyclohexane carboxylate); ethylmalonyl-CoA pathway; fatty acid salvage; glutaryl-CoA degradation; isoprene biosynthesis II (engineered); isopropanol biosynthesis (engineered); ketogenesis; ketolysis; methyl tert-butyl ether degradation; mevalonate pathway I (eukaryotes and bacteria); mevalonate pathway II (haloarchaea); mevalonate pathway III (Thermoplasma); mevalonate pathway IV (archaea); oleate beta-oxidation; polyhydroxybutanoate biosynthesis; pyruvate fermentation to acetone; pyruvate fermentation to butanoate; pyruvate fermentation to butanol I; pyruvate fermentation to butanol II (engineered); pyruvate fermentation to hexanol (engineered)
BRENDA pathways: CO2 fixation in Crenarchaeota; butanoate fermentation; mevalonate metabolism; tryptophan metabolism

Protein:
- Rattus norvegicus, Escherichia coli, Pseudomonas fragi, Brassica napus [Miyazawa 1981, Hijikata 1987, Uchida 1992, Olesen 1997]
- Wistar; Rattus norvegicus, Rattus norvegicus Wistar [Uchida 1992]
- cucumber; Cucumis sativus [Uchida 1992]
- human; Homo sapiens [Uchida 1992]
- pig; Sus scrofa [Schulz 1981]
- yeast; Saccharomyces cerevisiae [Olesen 1997]

Natural substrates and products:
- myristoyl-CoA + acetyl-CoA -> 3-oxopalmitoyl-CoA + CoA; Rattus norvegicus [Miyazawa 1981]

Substrates and products:
- 3-ketohexadecanoylCoA + H2O <=> acetyl-CoA + tetradecanoyl-CoA; Rattus norvegicus [Miyazawa 1981]
- 3-oxodecanoyl-CoA + CoA -> acetyl-CoA + octanoyl-CoA; Rattus norvegicus [Miyazawa 1981]
- 3-oxododecanoyl-CoA + CoA -> acetyl-CoA + decanoyl-CoA; Rattus norvegicus [Miyazawa 1981]
- 3-oxohexanoyl-CoA + CoA -> acetyl-CoA + butyryl-CoA; Rattus norvegicus [Miyazawa 1981]
- 3-oxooctanoyl-CoA + CoA -> acetyl-CoA + hexanoyl-CoA; Rattus norvegicus, Rattus norvegicus Wistar [Miyazawa 1981, Uchida 1992]
- acetoacetyl-CoA + CoA -> acetyl-CoA + acetyl-CoA; Rattus norvegicus, Sus scrofa, Escherichia coli, Homo sapiens, Cucumis sativus, Pseudomonas fragi, Rattus norvegicus Wistar, Brassica napus [Miyazawa 1981, Schulz 1981, Uchida 1992, Olesen 1997]
- tetradecanoyl-CoA + acetyl-CoA <=> 3-ketohexadecanoyl-CoA + CoA (myristoyl-CoA; product: 3-oxopalmitoyl-CoA); Rattus norvegicus [Miyazawa 1981]

KM:
- 0.0019 mM for 3-ketohexadecanoyl-CoA; Rattus norvegicus [Miyazawa 1981]
- 0.003 mM for 3-oxododecanoyl-CoA; Rattus norvegicus [Miyazawa 1981]
- 0.008 mM for 3-ketodecanoyl-CoA; Rattus norvegicus [Miyazawa 1981]
- 0.0086 mM for 3-ketoocatanoyl-CoA; Rattus norvegicus [Miyazawa 1981]
- 0.0106 mM for 3-ketohexanoyl-CoA; Rattus norvegicus [Miyazawa 1981]
- 0.014 mM for acetoacetyl-CoA; Rattus norvegicus [Miyazawa 1981]

Localisation:
- glyoxysome; Cucumis sativus, Brassica napus [Uchida 1992, Olesen 1997]
- peroxisome; Rattus norvegicus [Miyazawa 1981, Uchida 1992, Olesen 1997]

Source tissue:
- liver; Rattus norvegicus, Sus scrofa, Homo sapiens [Miyazawa 1981, Schulz 1981, Hijikata 1987, Uchida 1992]
- seed; Cucumis sativus [Uchida 1992]

Subunits:
- dimer; Rattus norvegicus, Saccharomyces cerevisiae [Olesen 1997]
- dimer (2 * 41000, SDS-PAGE); Rattus norvegicus [Uchida 1992]
- dimer (2 * 44500, SDS-PAGE); Rattus norvegicus [Miyazawa 1981]
- dimer (2 identical subunits); Rattus norvegicus [Hijikata 1987]
- tetramer (4 * 38500); Rattus norvegicus [Miyazawa 1981]

Molecular weight:
- 38000 Da (gel filtration conducted at 6°C); Rattus norvegicus [Miyazawa 1981]
- 38500 Da (4 * 38500); Rattus norvegicus [Miyazawa 1981]
- 41000 Da (2 * 41000, SDS-PAGE); Rattus norvegicus [Uchida 1992]
- 41070 Da (mature enzyme, amino acid sequence); Rattus norvegicus [Hijikata 1987]
- 44500 Da (2 * 44500, SDS-PAGE); Rattus norvegicus [Miyazawa 1981]
- 48700 Da (calculated from amino acid sequence); Brassica napus [Olesen 1997]
- 53000 Da (SDS-PAGE); Brassica napus [Olesen 1997]
- 76000 Da (gel filtration conducted at 28°C); Rattus norvegicus [Miyazawa 1981]
- 78000 Da (peroxisomal bifunctional protein, gel filtration); Rattus norvegicus [Miyazawa 1981, Uchida 1992]
- 89000 Da; Rattus norvegicus [Hijikata 1987]
- 89000 Da (gel filtration); Rattus norvegicus [Uchida 1992]
- 89000 Da (peroxisomal 3-ketoacyl-CoA thiolase, equilibrium centrifugation); Rattus norvegicus [Miyazawa 1981]

Stability:
- cold lability; Rattus norvegicus [Miyazawa 1981]

Cloning:
- cDNA clones of peroxisomal 3-ketoacyl-CoA thiolase isolated and sequenced; Rattus norvegicus [Hijikata 1987]
- full-length cDNA of glyoxysomal 3-ketoacyl-CoA thiolase cloned and expressed in Escherichia coli; Brassica napus [Olesen 1997]

Purification:
- recombinant protein, heterologous expressed in Escherichia coli; Brassica napus [Olesen 1997]

Names used:
- peroxisomal 3-ketoacyl-CoA thiolase; Rattus norvegicus [Miyazawa 1981]

References:
[Miyazawa 1981] Miyazawa, S.; Furuta, S.; Osumi, T.; Hashimoto, T.; Ui, N. Properties of peroxisomal 3-ketoacyl-CoA thiolase from rat liver (1981), J. Biochem., 90, 511-519.
[Schulz 1981] Schulz, H.; Staack, H. 3-Ketoacyl-CoA-thiolase with broad chain length specificity from pig heart muscle (1981), Methods Enzymol., 71, 398-403.
[Hijikata 1987] Hijikata, M.; Ishii, N.; Kagamiyama, H.; Osumi, T.; Hashimoto, T. Structural analysis of cDNA for rat peroxisomal 3-ketoacyl-CoA thiolase (1987), J. Biol. Chem., 262, 8151-8158.
[Uchida 1992] Uchida, Y.; Izai, K.; Orii, T.; Hashimoto, T. Novel fatty acid beta-oxidation enzymes in rat liver mitochondria. II. Purification and properties of enoyl-coenzyme A (CoA) hydratase/3-hydroxyacyl-CoA dehydrogenase/3-ketoacyl-CoA thiolase trifunctional protein (1992), J. Biol. Chem., 267, 1034-1041.
[Olesen 1997] Olesen, C.; Thomsen, K.K.; Svendsen, I.; Brandt, A. The glyoxysomal 3-ketoacyl-CoA thiolase precursor from Brassica napus has enzymic activity when synthesized in Escherichia coli (1997), FEBS Lett., 412, 138-140.